TEKT1: innate immunity interactions
Curated in InnateDB. Organism: Homo sapiens.

BYSL interacts with TEKT1 (physical association). two hybrid, PMID 25416956